Eml1 (MGI:MGI:1915769)
Organism: Mus musculus
Type: Gene Ontology causal activity model

Annotated activities:
- Eml1 acts causally upstream of or within hematopoietic progenitor cell differentiation [genetic interaction: PMID 24029230]